dammara-20,24-diene biosynthesis

Source: MetaCyc pathway diagram

Processes:
1. squalene => dammara-20,24-dien
   catalysed by: DCD

Identifier: PWY-6095
